Biosynthesis of cispentacin in Streptomyces sp. SN-C1

Organism: Streptomyces sp. SN-C1 (NCBI taxon 1931)
Biosynthetic class: PKS, Type II highly reducing
Locus: LC389220.1, positions 1-43021. Evidence linking the locus to the compound: In vitro expression [doi:10.1038/s41467-023-43731-z]; Heterologous expression [doi:10.1038/s41467-023-43731-z]
Annotation: completeness complete, quality high, entry pending.

Compounds
- cispentacin: C6H11NO2, 129.0789 Da; SMILES C1C[C@H]([C@H](C1)N)C(=O)O; bioactivity: antifungal at 0.00013 mg/mL; structure evidence: Chemical derivatisation [doi:10.1038/s41467-023-43731-z]; database ids pubchem:73305

Genes, in cluster order
- amc19 (BBE52673.1; 429 aa, - strand): major facilitator superfamily-1 efflux protein. predicted role: transport
- amc0 (BBE52674.1; 574 aa, + strand): DNA-binding transcriptional activator. predicted role: regulatory
- amcA (BBE52675.1; 260 aa, - strand): 3-oxoacyl-(acyl-carrier-protein) reductase. predicted role: biosynthetic, additional; domain order PKS_KR
- amc20 (BBE52676.1; 321 aa, - strand): DUF3500-containing protein
- amc1 (BBE52677.1; 353 aa, - strand): inositol 2-dehydrogenase. predicted role: biosynthetic, additional
- amc2 (BBE52678.1; 334 aa, - strand): branched chain aminotransferase. domain order Aminotran_4
- amc3a (BBE52679.1; 259 aa, + strand): transketolase N-terminal domain containing protein. predicted role: biosynthetic, additional; domains DXP_synthase_N
- amc3b (BBE52680.1; 325 aa, + strand): transketolase C-terminal domain containing protein. predicted role: biosynthetic, additional
- amc4 (BBE52681.1; 382 aa, + strand): hypothetical protein
- amc5 (BBE52682.1; 329 aa, + strand): aminoglycoside phosphotransferase family protein. predicted role: biosynthetic, additional; domains APH
- amc6 (BBE52683.1; 496 aa, + strand): FAD-dependent oxidoreductase. predicted role: biosynthetic, additional; domains DAO
- amc7 (BBE52684.1; 787 aa, + strand): NRPS-like adenylation domain and phosphopantetheinyl binding domain containing protein. predicted role: biosynthetic; domain order AMP-binding - PCP
- amc8 (BBE52685.1; 1001 aa, + strand): polyketide synthase. predicted role: biosynthetic; domain order PKS_KS(Hybrid-KS) - PKS_AT - PCP
- amc9 (BBE52686.1; 280 aa, + strand): 3-hydroxyacyl-CoA dehydrogenase. predicted role: biosynthetic, additional
- amc10 (BBE52687.1; 87 aa, + strand): acyl carrier protein. predicted role: biosynthetic, additional; domain order PP-binding
- amc11 (BBE52688.1; 376 aa, + strand): short chain acyl-CoA dehydrogenase. predicted role: biosynthetic, additional; domains Acyl-CoA_dh_N, Acyl-CoA_dh_M, Acyl-CoA_dh_1
- amc12 (BBE52689.1; 360 aa, + strand): FkbH-like protein. predicted role: biosynthetic, additional
- amc13 (BBE52690.1; 207 aa, + strand): SAM-dependent methyltransferase. predicted role: biosynthetic, additional
- amc14 (BBE52691.1; 244 aa, + strand): gluconate 5-reductase-like short chain dehydrogenase/reductase. predicted role: biosynthetic, additional; domain order PKS_KR
- amc15 (BBE52692.1; 203 aa, + strand): TIGR00730 family Rossman fold protein
- amc16 (BBE52693.1; 270 aa, - strand): DNA-binding transcriptional activator. predicted role: regulatory
- amc17 (BBE52694.1; 115 aa, + strand): hypothetical protein
- amc18 (BBE52695.1; 416 aa, + strand): ATP-grasp ligase. predicted role: biosynthetic, additional
- amcB (BBE52696.1; 88 aa, + strand): acyl carrier protein. predicted role: biosynthetic, additional; domain order PP-binding
- amcC (BBE52697.1; 471 aa, + strand): acetylornithine aminotransferase. predicted role: biosynthetic, additional; domain order Aminotran_3
- amcD (BBE52698.1; 155 aa, + strand): thioesterase
- amcE (BBE52699.1; 169 aa, + strand): 3-hydroxyacyl-(acyl-carrier-protein) dehydratase. predicted role: biosynthetic, additional
- amcF (BBE52700.1; 397 aa, + strand): 3-oxoacyl-(acyl-carrier-protein) synthase. predicted role: biosynthetic, additional; domain order PKS_KS(Iterative-KS)
- amcG (BBE52701.1; 184 aa, + strand): hypothetical protein
- amcH (BBE52702.1; 460 aa, + strand): long chain acyl-CoA synthetase. predicted role: biosynthetic, additional; domain order AMP-binding

References: doi:10.1038/s41467-023-43731-z, doi:10.1016/s0960-894x(02)00958-7